Curated chemical-gene interactions, Comparative Toxicogenomics Database
Organism: Rattus norvegicus

The compound results in decreased secretion of protein:
- Ifng, Il2, Il4, Il6 (PMID 24228488)

The compound results in decreased activity of protein:
- Ache (PMID 14631503)

The compound results in decreased expression of mRNA:
- Aqp4 (PMID 31734271)

The compound results in decreased expression of protein:
- Aqp4 (PMID 31734271)

The compound results in increased activity of protein:
- Cat (PMID 12024693)

The compound results in increased expression of protein:
- Grin1 (PMID 17456392)

The compound results in increased expression of mRNA:
- Mir29b2 (PMID 31734271)

Interactions in context:
- azoximer bromide inhibits the reaction [the compound results in decreased activity of ACHE protein] (PMID 24228488)
- azoximer bromide inhibits the reaction [the compound results in decreased secretion of IFNG protein] (PMID 24228488)
- azoximer bromide inhibits the reaction [the compound results in decreased secretion of IL2 protein] (PMID 24228488)
- azoximer bromide inhibits the reaction [the compound results in decreased secretion of IL4 protein] (PMID 24228488)
- azoximer bromide inhibits the reaction [the compound results in decreased secretion of IL6 protein] (PMID 24228488)

Effects on cell and tissue processes:
- the compound results in decreased helper T cell enhancement of B cell mediated immune response, in Spleen, Lymphocytes (PMID 14631503)
- azoximer bromide inhibits the reaction [the compound results in decreased immune response], in Immune System (PMID 24228488)
- the compound results in decreased immune response, in Immune System (PMID 24228488)
- the compound results in decreased nucleus organization, in Neurons, Cells, Cultured (PMID 18230303)
- Ketamine inhibits the reaction [the compound results in decreased nucleus organization], in Neurons, Cells, Cultured (PMID 18230303)
- Nimodipine inhibits the reaction [the compound results in decreased nucleus organization], in Neurons, Cells, Cultured (PMID 18230303)
- the compound results in decreased plasma membrane organization, in Neurons, Cells, Cultured (PMID 18230303)
- Ketamine inhibits the reaction [the compound results in decreased plasma membrane organization], in Neurons, Cells, Cultured (PMID 18230303)
- Nimodipine inhibits the reaction [the compound results in decreased plasma membrane organization], in Neurons, Cells, Cultured (PMID 18230303)
- the compound results in decreased positive regulation of axon extension, in Neurons, Cells, Cultured (PMID 18230303)
- Ketamine inhibits the reaction [the compound results in decreased positive regulation of axon extension], in Neurons, Cells, Cultured (PMID 18230303)
- Nimodipine inhibits the reaction [the compound results in decreased positive regulation of axon extension], in Neurons, Cells, Cultured (PMID 18230303)
- the compound results in decreased positive regulation of cell population proliferation, in Neurons, Cells, Cultured (PMID 18230303)
- Ketamine inhibits the reaction [the compound results in decreased positive regulation of cell population proliferation], in Neurons, Cells, Cultured (PMID 18230303)
- Nimodipine inhibits the reaction [the compound results in decreased positive regulation of cell population proliferation], in Neurons, Cells, Cultured (PMID 18230303)
- the compound results in decreased positive regulation of serotonin uptake, in Brain, Synaptosomes (PMID 16350752)
- Niacinamide inhibits the reaction [the compound results in decreased positive regulation of serotonin uptake], in Brain, Synaptosomes (PMID 16350752)
- the compound results in decreased positive regulation of type IV hypersensitivity, in Foot (PMID 14631503)
- the compound affects regulation of P-type sodium:potassium-exchanging transporter activity, in Brain, Synaptosomes (PMID 16350752)
- Niacinamide inhibits the reaction [the compound affects regulation of P-type sodium:potassium-exchanging transporter activity], in Brain, Synaptosomes (PMID 16350752)

Compound: ethylene dichloride (MeSH C024565)
